MNXR146881: R00172

Reaction: Protein = Selenomethionyl-tRNA(Met)
Not balanced or not checked.

The same reaction in each source database:
- ModelSEED rxn05790 (R00172): Protein = Selenomethionyl-tRNA(Met)
